Data on one enzyme class from the literature (BRENDA)
Reaction: 4-aminoimidazole + H2O = imidazol-4-one + NH3
Natural substrates and products in Clostridium cylindrosporum: 4-aminoimidazole + H2O -> formiminoglycine + NH3 + unidentified product (product: alkali-labile derivative of glycine, can be hydrolyzed to yield glycine) [Rabinowitz 1956]
Substrates and products in Clostridium cylindrosporum: 4-aminoimidazole + H2O -> formiminoglycine + NH3 + unidentified product [Rabinowitz 1956]
Metals and ions in Clostridium cylindrosporum: Co2+ (restores activity of EDTA treated enzyme to 83% of the original activity) [Rabinowitz 1956]; Fe2+ (divalent cation required for activity) [Rabinowitz 1956]; Mn2+ (restores activity of EDTA treated enzyme to 60% of the original activity) [Rabinowitz 1956]; Ni2+ (restores activity of EDTA treated enzyme to 23% of the original activity) [Rabinowitz 1956]
Inhibitors (-) in Clostridium cylindrosporum: 3-Amino-1,2,4-triazole [Rabinowitz 1956]; 4-Hydroxy-1,2,3-triazole (less effective inhibitor) [Rabinowitz 1956]; Co2+ (addition of 0.002 M reduces activity by 50% or more) [Rabinowitz 1956]; EDTA [Rabinowitz 1956]; histamine (less effective inhibitor) [Rabinowitz 1956]; Mg2+ (addition of 0.002 M reduces activity by 50% or more) [Rabinowitz 1956]; Mn2+ (addition of 0.002 M reduces activity by 50% or more) [Rabinowitz 1956]; Zn2+ (addition of 0.002 M reduces activity by 50% or more) [Rabinowitz 1956]
KM in Clostridium cylindrosporum: 1.8 mM for 4-aminoimidazole [Rabinowitz 1956]
Specific activity in Clostridium cylindrosporum: 140 µmol/min/mg [Rabinowitz 1956]
pH optimum in Clostridium cylindrosporum: 7 (in triethanolamine hydrochloride) [Rabinowitz 1956]
Stability in Clostridium cylindrosporum: unstable in absence of reducing agents, completely inactive without cysteine, cysteine, sodium hydrosulfite, glutathione, sodium thioglycolate and ascorbic acid stabilizes enzyme activity [Rabinowitz 1956]
Natural substrates and products in Clostridium cylindrosporum HC1: 4-aminoimidazole + H2O -> formiminoglycine + NH3 + unidentified product (product: alkali-labile derivative of glycine, can be hydrolyzed to yield glycine) [Rabinowitz 1956]
Substrates and products in Clostridium cylindrosporum HC1: 4-aminoimidazole + H2O -> formiminoglycine + NH3 + unidentified product [Rabinowitz 1956]

Enzyme: EC 3.5.4.8: aminoimidazolase.
Class: Hydrolases > Acting on carbon-nitrogen bonds, other than peptide bonds > In cyclic amidines
Synonyms: 4-aminoimidazole hydrolase
BRENDA pathways: purine metabolism
KEGG pathways: Purine metabolism
MetaCyc pathways: purine nucleobases degradation I (anaerobic); purine nucleobases degradation II (anaerobic)
Protein in Clostridium cylindrosporum: studied in [Rabinowitz 1956]
Protein in Clostridium cylindrosporum HC1: studied in [Rabinowitz 1956]

References:
[Rabinowitz 1956] Rabinowitz, J.C.; Pricer, W.E. Purine fermentation by Clostridium cylindrosporum. V. Formiminoglycine (1956), J. Biol. Chem., 222, 537-554.